EC 2.8.1.15: tRNA-5-methyluridine54 2-sulfurtransferase (BRENDA)
MetaCyc pathways: tRNA-uridine 2-thiolation (thermophilic bacteria)

Chen, M.; Narai, S.; Omura, N.; Shigi, N.; Chimnaronk, S.; Tanaka, Y.; Yao, M. Identification Crystallographic study of the 2-thioribothymidine-synthetic complex TtuA-TtuB from Thermus thermophilus (2016), Acta Crystallogr. Sect. F, 72, 777.781.
Organisms: Thermus thermophilus, Thermus thermophilus DSM 7039
Protein: ttuA (Q72LF3) [Thermus thermophilus, Thermus thermophilus DSM 7039]
Natural substrates and products: ATP + [TtuB sulfur-carrier protein]-Gly-NH-CH2-C(O)SH + 5-methyluridine54 in tRNA + acceptor -> AMP + diphosphate + 5-methyl-2-thiouridine54 in tRNA + [TtuB sulfur-carrier protein] + reduced acceptor [Thermus thermophilus, Thermus thermophilus DSM 7039]
Crystal structure: vapour-diffusion method at 293 K under anaerobic conditions, 2-thioribothymidinesynthetic complex TtuATtuB [Thermus thermophilus]
Cloning: expressed in Escherichia coli BL21 [Thermus thermophilus]
Names used: TTC0106 [Thermus thermophilus]; TtuA [Thermus thermophilus]

Shigi, N.; Sakaguchi, Y.; Suzuki, T.; Watanabe, K. Identification of two tRNA thiolation genes required for cell growth at extremely high temperatures (2006), J. Biol. Chem., 281, 14296-306.
Organisms: Thermus thermophilus, Thermus thermophilus DSM 7039
Protein: ttuA (Q72LF3) [Thermus thermophilus, Thermus thermophilus DSM 7039]
Natural substrates and products: ATP + [TtuB sulfur-carrier protein]-Gly-NH-CH2-C(O)SH + 5-methyluridine54 in tRNA + acceptor -> AMP + diphosphate + 5-methyl-2-thiouridine54 in tRNA + [TtuB sulfur-carrier protein] + reduced acceptor [Thermus thermophilus, Thermus thermophilus DSM 7039]
Function: metabolism (The enzyme is required for growth at temperatures above 75°C. Thiolation of thymidine54 in tRNA results in a tRNA molecule with higher thermostability) [Thermus thermophilus]
Temperature optimum: 60 °C (assay at) [Thermus thermophilus]
Cloning: expressed in Escherichia coli BL21 [Thermus thermophilus]
Names used: TtuA [Thermus thermophilus]; TT_C0106 [Thermus thermophilus]; Veg136 protein [Thermus thermophilus]

Shigi, N.; Suzuki, T.; Terade, T.; Shirouzu, M.; Yokoyama, S.; Watanabe, K. Identification Temperature-dependent biosynthesis of 2-thioribothymidine of Thermus thermophilus tRNA (2006), J. Biol. Chem., 281, 2104-2113.
Organisms: Thermus thermophilus, Thermus thermophilus DSM 7039, Thermus thermophilus HB8 / ATCC 27634 / DSM 579
Protein: ttuA (Q72LF3) [Thermus thermophilus, Thermus thermophilus DSM 7039, Thermus thermophilus HB8 / ATCC 27634 / DSM 579]
Natural substrates and products: ATP + [TtuB sulfur-carrier protein]-Gly-NH-CH2-C(O)SH + 5-methyluridine54 in tRNA + acceptor -> AMP + diphosphate + 5-methyl-2-thiouridine54 in tRNA + [TtuB sulfur-carrier protein] + reduced acceptor [Thermus thermophilus, Thermus thermophilus DSM 7039, Thermus thermophilus HB8 / ATCC 27634 / DSM 579]
Function: metabolism (2-Thioribothymidine (s2T) is a modified nucleoside of U, specifically found at position 54 of tRNAs from extreme thermophilic microorganisms. The function of the 2-thiocarbonyl group of s2T54 is thermostabilization of the three-dimensional structure of tRNA) [Thermus thermophilus]; physiological function (the sulfur atom of 2-thioribothymidine in tRNA is derived from cysteine or sulfate. Specific 2-thiolation of ribothymidine, at position 54, is observed in vitro, in the presence of ATP. The 2-thiolation reaction in vitro as well as expression of 2-thiolation enzymes in vivo show strong temperature dependence) [Thermus thermophilus]
Expression: up-regulated (enzyme expression increases with increasing the temperature from 50°C to 80°C) [Thermus thermophilus]
Temperature optimum: 70 °C [Thermus thermophilus]
Temperature range: 50-70 °C (thiolation increases 7fold when the temperature rises from 50°C to 70°C) [Thermus thermophilus]
Cloning: expressed in Escherichia coli BL21 [Thermus thermophilus]
Names used: TtuA [Thermus thermophilus]; TT_C0106 [Thermus thermophilus]

Nakagawa, H.; Kuratani, M.; Goto-Ito, S.; Ito, T.; Katsura, K.; Terada, T.; Shirouzu, M.; Sekine, S.; Shigi, N.; Yokoyama, S. Crystallographic and mutational studies on the tRNA thiouridine synthetase TtuA (2013), Proteins, 81, 1232-1244.
Organisms: Pyrococcus horikoshii, Pyrococcus horikoshii DSM 12428, Thermus thermophilus, Thermus thermophilus DSM 7039
Protein: ttuA (O58038) [Pyrococcus horikoshii, Pyrococcus horikoshii DSM 12428]; ttuA (Q72LF3) [Thermus thermophilus, Thermus thermophilus DSM 7039]
Natural substrates and products: ATP + [TtuB sulfur-carrier protein]-Gly-NH-CH2-C(O)SH + 5-methyluridine54 in tRNA + acceptor -> AMP + diphosphate + 5-methyl-2-thiouridine54 in tRNA + [TtuB sulfur-carrier protein] + reduced acceptor [Thermus thermophilus, Pyrococcus horikoshii, Pyrococcus horikoshii DSM 12428, Thermus thermophilus DSM 7039]
Metals and ions: Zinc (each subunit contains tow N- and c-terminal zinc fingers) [Pyrococcus horikoshii]
Variants: C130S (ca. 10% of wild-type activity) [Thermus thermophilus]; C133S (ca. 1% of wild-type activity) [Thermus thermophilus]; C222S (ca. 5-7% of wild-type activity) [Thermus thermophilus]; D161A (no activity detected) [Thermus thermophilus]; D59A (no activity detected) [Thermus thermophilus]; E203A (ca. 20% of wild-type activity) [Thermus thermophilus]; H157A (ca. 80% of wild-type activity) [Thermus thermophilus]; K58A (ca. 62% of wild-type activity) [Thermus thermophilus]; N158A (ca. 75% of wild-type activity) [Thermus thermophilus]
Subunits: homodimer (2 * 35366, calculated from aminoa acid sequence) [Pyrococcus horikoshii]
Molecular weight: 35600 Da [Pyrococcus horikoshii]
Storage: -80°C, pH 7.0, protein concentration 10 mg/ml [Pyrococcus horikoshii]
Crystal structure: sitting drop vapor diffusion method at 208C, using 1 microl of sample solution mixed with an equal volume of reservoir solution, composed of 100 mM BicineNaOH buffer (pH 9.0) containing 200 mM NaCl, 12% (w/v) polyethylene glycol(PEG) 3350, and 010% (v/v) N,N-dimethylformamide. The native crystal belongs to the space group P43212, with unit cell parameters of a 5 b 5 70.1 Angstrom and c 5 128.6 Angstrom [Pyrococcus horikoshii]
Cloning: expressed in Escherichia coli BL21 [Thermus thermophilus]; expressed in Escherichia coli Rosetta DE3 [Pyrococcus horikoshii]
Names used: PH0300 [Pyrococcus horikoshii]; TtuA [Thermus thermophilus, Pyrococcus horikoshii]; TT_C0106 [Thermus thermophilus]; Veg136 protein [Thermus thermophilus]

Chen, M.; Narai, S.; Omura, N.; Shigi, N.; Chimnaronk, S.; Tanaka, Y.; Yao, M. Crystallographic study of the 2-thioribothymidine-synthetic complex TtuA-TtuB from Thermus thermophilus (2016), Acta Crystallogr. Sect. F, 72, 777-781.
Organisms: Thermus thermophilus, Thermus thermophilus DSM 7039
Protein: ttuA (Q72LF3) [Thermus thermophilus, Thermus thermophilus DSM 7039]
Metals and ions: Zinc (presence of zinc atoms in the protein crystal. TtuA contains five characteristic metal ion-binding motifs, CXXC/H) [Thermus thermophilus]
Stability: the TtuA-TtuB complex has a strong tendency to aggregate. TtuA is unstable under aerobic conditions but stable under anaerobic conditions. [Thermus thermophilus]
Crystal structure: in complex with TtuB sulfur carrier protein, to 2.5 A resolution [Thermus thermophilus]
Cloning: expression in Escherichia coli [Thermus thermophilus]
Names used: TtuA [Thermus thermophilus]

Shigi, N.; Asai, S.; Watanabe, K. Identification of a rhodanese-like protein involved in thiouridine biosynthesis in Thermus thermophilus tRNA (2016), FEBS Lett., 590, 4628-4637.
Organisms: Thermus thermophilus, Thermus thermophilus DSM 7039
Protein: ttuA (Q72LF3) [Thermus thermophilus, Thermus thermophilus DSM 7039]
Function: physiological function (a mutant strain without TtuA activity lacks 2-thioribothymidine in tRNA, exhibits normal growth at an optimal temperature of 7 °C, and shows growth defects at temperatures higher than 80°C) [Thermus thermophilus]
Names used: TtuA [Thermus thermophilus]; TT_C0106 [Thermus thermophilus]; Veg136 protein [Thermus thermophilus]

Shigi, N.; Sakaguchi, Y.; Suzuki, T.; Watanabe, K. Identification of two tRNA thiolation genes required for cell growth at extremely high temperatures (2006), J. Biol. Chem., 281, 14296-14306.
Organisms: Thermus thermophilus, Thermus thermophilus DSM 7039
Protein: ttuA (Q72LF3) [Thermus thermophilus, Thermus thermophilus DSM 7039]
Function: physiological function (mutation of either gene TtuA or TtuB completely abolishes thio-modification of 2-thioribothymidine, and the mutants exhibit a temperature-sensitive phenotype. TtuA is possibly an ATPase possessing a P-loop motif. TtuB is a putative thio-carrier protein. Both TtuA and TtuB are required for 2-thioribothymidine in vitro formation in the presence of cysteine and ATP) [Thermus thermophilus]
Names used: TTC0106 [Thermus thermophilus]; TtuA [Thermus thermophilus]

Chen, M.; Asai, S.; Narai, S.; Nambu, S.; Omura, N.; Sakaguchi, Y.; Suzuki, T.; Ikeda-Saito, M.; Watanabe, K.; Yao, M.; Shigi, N.; Tanaka, Y. Biochemical and structural characterization of oxygen-sensitive 2-thiouridine synthesis catalyzed by an iron-sulfur protein TtuA (2017), Proc. Natl. Acad. Sci. USA, 114, 4954-4959.
Organisms: Thermus thermophilus, Thermus thermophilus DSM 7039
Protein: ttuA (Q72LF3) [Thermus thermophilus, Thermus thermophilus DSM 7039]
Natural substrates and products: ATP + [TtuB sulfur-carrier protein]-Gly-NH-CH2-C(O)SH + 5-methyuracil54 in tRNA + H2O -> AMP + diphosphate + 5-methyl-2-thiouracil54 in tRNA + [TtuB sulfur-carrier protein]-Gly-Gly [Thermus thermophilus, Thermus thermophilus DSM 7039]
Cofactors: [4Fe-4S]-center (TtuA requires oxygen-labile [4Fe-4S]-type iron (Fe)-S clusters for its enzymatic activity. The [4Fe-4S] cluster is coordinated by three highly conserved cysteine residues, and one of the Fe atoms is exposed to the active site. The cluster is coordinated by conserved residues Cys130, Cys133, and Cys222) [Thermus thermophilus]
Metals and ions: Iron (3.84 mol per mol of enzyme) [Thermus thermophilus]
Oxidation stability: TtuA is an oxygen-labile iron-sulfur protein [Thermus thermophilus]
Crystal structure: structure of the TtuA-TtuB complex, at a resolution of 2.5 A, showing the S transfer of TtuB to tRNA using its C-terminal thiocarboxylate group. The active site of TtuA is connected to the outside by two channels, one occupied by TtuB and the other used for tRNA binding [Thermus thermophilus]
Cloning: expression in Escherichia coli [Thermus thermophilus]

Nakagawa, H.; Kuratani, M.; Goto-Ito, S.; Ito, T.; Katsura, K.; Terada, T.; Shirouzu, M.; Sekine, S.; Shigi, N.; Yokoyama, S. Crystallographic and mutational studies on the tRNA thiouridine synthetase TtuA (2013), Proteins Struct. Funct. Bioinform., 81, 1232-1244.
Organisms: Pyrococcus horikoshii, Pyrococcus horikoshii DSM 12428, Thermus thermophilus, Thermus thermophilus DSM 7039
Protein: ttuA (O58038) [Pyrococcus horikoshii, Pyrococcus horikoshii DSM 12428]; ttuA (Q72LF3) [Thermus thermophilus, Thermus thermophilus DSM 7039]
Substrates and products: ATP + [TtuB sulfur-carrier protein]-Gly-NH-CH2-C(O)SH + 5-methyuracil54 in tRNA + H2O -> AMP + diphosphate + 2-thioribothymidine in tRNA + [TtuB sulfur-carrier protein]-Gly-Gly [Thermus thermophilus, Pyrococcus horikoshii, Pyrococcus horikoshii DSM 12428, Thermus thermophilus DSM 7039]
Metals and ions: Zinc (TtuA has four conserved CXXC motifs and one CXXH motif. In the TtuA structure, the first zinc finger is made up of the first and second CXXC/H motifs, where the zinc atom is coordinated by Cys3, Cys6, Cys22, and His25. The second zinc finger is made up of the fourth and fifth CXXC motifs, where the zinc atom is coordinated by Cys272, Cys275, Cys284, and Cys287) [Pyrococcus horikoshii]
Variants: C130S (about 10% of wild-type activity) [Thermus thermophilus]; C133S (no activity) [Thermus thermophilus]; C222S (about 5-10% of wild-type activity) [Thermus thermophilus]; D161A (no activity) [Thermus thermophilus]; D59A (no activity) [Thermus thermophilus]; E203A (about 20% of wild-type activity) [Thermus thermophilus]; H157A (about 80% of wild-type activity) [Thermus thermophilus]; K58A (about 70% of wild-type activity) [Thermus thermophilus]; N158A (about 75% of wild-type activity) [Thermus thermophilus]
Subunits: dimer (2 * 35600, calculated) [Pyrococcus horikoshii]
Molecular weight: 35600 Da [Pyrococcus horikoshii]; 70800 Da (analytical ultracentrifugation) [Pyrococcus horikoshii]
Crystal structure: to 2.1 A resolution. TtuA forms a homodimer, and each subunit contains a catalytic domain and unique N- and C-terminal zinc fingers. Three conserved cysteine residues are clustered in the putative catalytic site [Pyrococcus horikoshii]
Names used: PH0300 [Pyrococcus horikoshii]; TtuA [Thermus thermophilus, Pyrococcus horikoshii]